# lysyl endopeptidase
KEGG ortholog K01337
EC: 3.4.21.50

Functional classification:
- KEGG Orthology (KO) > Brite Hierarchies > Protein families: metabolism > Peptidases and inhibitors
- Enzymes > 3. Hydrolases > 3.4  Acting on peptide bonds (peptidases) > 3.4.21  Serine endopeptidases > 3.4.21.50  lysyl endopeptidase
- Peptidases and inhibitors > Serine peptidases > Family S1: chymotrypsin family

Genes in model organisms:
- Pseudomonas aeruginosa PAO1: piv

Cross-references:
- COG: COG3291

References:
- Ohara T et al. Cloning, nucleotide sequence, and expression of Achromobacter protease I gene. J Biol Chem 264:20625-31 (1989) PMID:2684982
